Type: protein family
Organism: Homo sapiens

Targets:
- [this protein family] up-regulates the activity of Protocadherin_beta (protein family) by binding. PMID 15347688

Regulator: Protocadherin_alpha
Identifier: SIGNOR-PF100
Members: PCDHAC1, PCDHA7, PCDHA6, PCDHA4, PCDHA12, PCDHA9, PCDHA8, PCDHA5, PCDHA3, PCDHA2, PCDHA13, PCDHA11, PCDHA10, PCDHA1, PCDHAC2